PLCB1, phospholipase C, beta 1 (phosphoinositide-specific) (Macaca mulatta)
============================================================

Lipid-related gene in the LIPID MAPS Proteome Database (LMP014605). Gene ID 718387. UniProt F6ZKL2.

Map Location: chromosome:10
EC Number: 3.1.4.11
Catalytic Activity: 1-phosphatidyl-1D-myo-inositol 4,5- bisphosphate + H(2)O = 1D-myo-inositol 1,4,5-trisphosphate + diacylglycerol.
Similarity: Contains 1 C2 domain.
Similarity: Contains 1 PI-PLC X-box domain.
Similarity: Contains 1 PI-PLC Y-box domain.
Similarity: Contains C2 domain.
Similarity: Contains Cdomain.
Similarity: Contains PI-PLC X-box domain.
Similarity: Contains PI-PLC Y-box domain.
KEGG pathways: Adrenergic signaling in cardiomyocytes; African trypanosomiasis; Alzheimer's disease; Amoebiasis; Calcium signaling pathway; cGMP-PKG signaling pathway; Chagas disease (American trypanosomiasis); Chemokine signaling pathway; Cholinergic synapse; Circadian entrainment; Dopaminergic synapse; Endocrine and other factor-regulated calcium reabsorption; Estrogen signaling pathway; Gap junction; Gastric acid secretion; Glutamatergic synapse; GnRH signaling pathway; Huntington's disease; Inflammatory mediator regulation of TRP channels; Inositol phosphate metabolism; Inositol phosphate metabolism, PI=> PIP2 => Ins(1,4,5)P3 => Ins(1,3,4,5)P4; Insulin secretion; Long-term depression; Long-term potentiation; Melanogenesis; Metabolic pathways; Oxytocin signaling pathway; Pancreatic secretion; Phosphatidylinositol signaling system; Platelet activation; Rap1 signaling pathway; Retrograde endocannabinoid signaling; Salivary secretion; Serotonergic synapse; Thyroid hormone signaling pathway; Thyroid hormone synthesis; Vascular smooth muscle contraction; Wnt signaling pathway
GO function: calcium ion binding (IEA); GTPase activator activity (IEA); phosphatidylinositol-4,5-bisphosphate binding (IEA); phosphatidylinositol phospholipase C activity (IEA); signal transducer activity (IEA)
GO process: activation of meiosis involved in egg activation (IEA); cerebral cortex development (IEA); fat cell differentiation (IEA); glutamate receptor signaling pathway (IEA); G-protein coupled acetylcholine receptor signaling pathway (IEA); insulin-like growth factor receptor signaling pathway (IEA); interleukin-12-mediated signaling pathway (IEA); interleukin-15-mediated signaling pathway (IEA); interleukin-1-mediated signaling pathway (IEA); intracellular signal transduction (IEA); lipid catabolic process (IEA); memory (IEA); negative regulation of monocyte extravasation (IEA); negative regulation of transcription, DNA-templated (IEA); positive regulation of acrosome reaction (IEA); positive regulation of CD24 biosynthetic process (IEA); positive regulation of developmental growth (IEA); positive regulation of embryonic development (IEA); positive regulation of G1/S transition of mitotic cell cycle (IEA); positive regulation of interleukin-12 production (IEA); positive regulation of JNK cascade (IEA); positive regulation of myoblast differentiation (IEA); positive regulation of transcription, DNA-templated (IEA); regulation of fertilization (IEA); regulation of G-protein coupled receptor protein signaling pathway (IEA)
GO component: cytoplasm (IEA); extracellular vesicular exosome (IEA); nuclear chromatin (IEA); nuclear speck (IEA)
Domains: 1-phosphatidylinositol 4,5-bisphosphate phosphodiesterase beta-1; C2 domain; EF-hand domain pair; PLC-beta, C-terminal; PLC-like phosphodiesterase, TIM beta/alpha-barrel domain; Phosphatidylinositol-4, 5-bisphosphate phosphodiesterase beta; Phosphoinositide phospholipase C family; Phospholipase C, phosphatidylinositol-specific , X domain; Phospholipase C, phosphatidylinositol-specific, Y domain; Phospholipase C, phosphoinositol-specific, EF-hand-like